# Ro15-4513
Type: synthetic organic

Targets:
1. GABAA receptor α1 subunit [GABRA1] (allosteric modulator, inverse agonist, non-selective; human)
2. GABAA receptor α2 subunit [GABRA2] (allosteric modulator, inverse agonist, non-selective; human)
3. GABAA receptor α3 subunit [GABRA3] (allosteric modulator, inverse agonist, non-selective; human)
4. GABAA receptor α4 subunit [GABRA4] (allosteric modulator, full agonist, selective; human)
5. GABAA receptor α5 subunit [GABRA5] (allosteric modulator, inverse agonist, non-selective; human)
6. GABAA receptor α6 subunit [GABRA6] (allosteric modulator, full agonist, selective; human)